# flagellum
Organism: Homo sapiens
Source: Ramilowski location, location

Members (17):
1. ADAM15, AKAP4, CABS1, CABYR, DNAAF19, DRC7, ENKUR, FSCB, SEPTIN12, SLC25A31, SORD, SPAG6, SPEF1, STARD10, TEKT2, TEKT4, TSSK1B